3-(3-chloro-4-hydroxyphenylamino)-4-(4-nitrophenyl)-1H-pyrrole-2,5-dione
Homo sapiens, Comparative Toxicogenomics Database, MeSH C417520

3-(3-chloro-4-hydroxyphenylamino)-4-(4-nitrophenyl)-1H-pyrrole-2,5-dione results in increased phosphorylation of protein:
- CREB1 (PMID 23292070)

Interactions in context:
- 3-(3-chloro-4-hydroxyphenylamino)-4-(4-nitrophenyl)-1H-pyrrole-2,5-dione inhibits the reaction [Copper affects the localization of APP protein] (PMID 24610780)
- 3-(3-chloro-4-hydroxyphenylamino)-4-(4-nitrophenyl)-1H-pyrrole-2,5-dione inhibits the reaction [2-(4-morpholinyl)-8-phenyl-4H-1-benzopyran-4-one results in increased activity of CASP8 protein] (PMID 15942663)
- 3-(3-chloro-4-hydroxyphenylamino)-4-(4-nitrophenyl)-1H-pyrrole-2,5-dione inhibits the reaction [Camptothecin results in increased activity of CASP8 protein] (PMID 15475000)
- 3-(3-chloro-4-hydroxyphenylamino)-4-(4-nitrophenyl)-1H-pyrrole-2,5-dione inhibits the reaction [Etoposide results in increased activity of CASP8 protein] (PMID 15475000)
- [3-(3-chloro-4-hydroxyphenylamino)-4-(4-nitrophenyl)-1H-pyrrole-2,5-dione results in decreased activity of GSK3B protein] inhibits the reaction [Sirolimus results in decreased expression of CCND1 protein] (PMID 15753396)
- 3-(3-chloro-4-hydroxyphenylamino)-4-(4-nitrophenyl)-1H-pyrrole-2,5-dione inhibits the reaction [Camptothecin results in increased expression of and affects the localization of FAS protein] (PMID 15475000)
- 3-(3-chloro-4-hydroxyphenylamino)-4-(4-nitrophenyl)-1H-pyrrole-2,5-dione inhibits the reaction [Etoposide results in increased expression of and affects the localization of FAS protein] (PMID 15475000)
- 3-(3-chloro-4-hydroxyphenylamino)-4-(4-nitrophenyl)-1H-pyrrole-2,5-dione inhibits the reaction [Dizocilpine Maleate results in decreased phosphorylation of and results in increased activity of GSK3B protein] (PMID 31563592)
- 3-(3-chloro-4-hydroxyphenylamino)-4-(4-nitrophenyl)-1H-pyrrole-2,5-dione inhibits the reaction [Resveratrol results in increased phosphorylation of GYS1 protein] (PMID 23292070)
- 3-(3-chloro-4-hydroxyphenylamino)-4-(4-nitrophenyl)-1H-pyrrole-2,5-dione inhibits the reaction [Resveratrol results in decreased phosphorylation of RPS6KB1 protein] (PMID 23292070)

Effects on cell and tissue processes:
- 3-(3-chloro-4-hydroxyphenylamino)-4-(4-nitrophenyl)-1H-pyrrole-2,5-dione inhibits the reaction [Camptothecin results in increased apoptotic process], in Hep G2 Cells (PMID 15475000)
- 3-(3-chloro-4-hydroxyphenylamino)-4-(4-nitrophenyl)-1H-pyrrole-2,5-dione inhibits the reaction [Etoposide results in increased apoptotic process], in Hep G2 Cells (PMID 15475000)
- 3-(3-chloro-4-hydroxyphenylamino)-4-(4-nitrophenyl)-1H-pyrrole-2,5-dione inhibits the reaction [[Paclitaxel co-treated with Sirolimus] results in increased apoptotic process], in Mammary Glands, Human, Tumor Cells, Cultured (PMID 15753396)
- 3-(3-chloro-4-hydroxyphenylamino)-4-(4-nitrophenyl)-1H-pyrrole-2,5-dione results in increased cell death, in Mammary Glands, Human, Tumor Cells, Cultured (PMID 15753396)
- 3-(3-chloro-4-hydroxyphenylamino)-4-(4-nitrophenyl)-1H-pyrrole-2,5-dione inhibits the reaction [Dizocilpine Maleate results in increased positive regulation of cell death], in Neural Stem Cells, Cell Line, Tumor (PMID 31563592)
